# lysocardiolipin and lysophospholipid acyltransferase
KEGG ortholog K13513
Symbol: LCLAT1, AGPAT8
EC: 2.3.1.-, 2.3.1.51

Reactions catalysed:
- Phosphatidate + CoA <=> 1-Acyl-sn-glycerol 3-phosphate + Acyl-CoA (R02241)
- Acyl-CoA + 1-Acylglycerophosphoinositol <=> CoA + 1-Phosphatidyl-D-myo-inositol (R09034)
- Acyl-CoA + 1-Acyl-sn-glycero-3-phosphoglycerol <=> CoA + Phosphatidylglycerol (R09036)
- Acyl-CoA + Monolysocardiolipin <=> CoA + Cardiolipin (R09037)
- Acyl-[acyl-carrier protein] + 1-Acyl-sn-glycerol 3-phosphate <=> Acyl-carrier protein + Phosphatidate (R09381)

Pathways:
- Glycerolipid metabolism (map00561)
- Glycerophospholipid metabolism (map00564)
- Metabolic pathways (map01100)
- Biosynthesis of secondary metabolites (map01110)

Modules:
- Triacylglycerol biosynthesis (M00089)

Functional classification:
- KEGG Orthology (KO) > Brite Hierarchies > Protein families: metabolism > Lipid biosynthesis proteins
- Enzymes > 2. Transferases > 2.3  Acyltransferases > 2.3.1  Transferring groups other than aminoacyl groups > 2.3.1.51  1-acylglycerol-3-phosphate O-acyltransferase
- Lipid biosynthesis proteins > Phospholipid acyltransferase > LPAAT/LPLAT

Genes in model organisms:
- Homo sapiens (human): LCLAT1
- Mus musculus (house mouse): Lclat1
- Caenorhabditis elegans (nematode): bus-18, acl-8, acl-9
- Arabidopsis thaliana (thale cress): LPAT4, LPAT5
- Rattus norvegicus (rat): Lclat1
- Danio rerio (zebrafish): lclat1
- Oryza sativa japonica (Japanese rice): 4327848, 4339242

Cross-references:
- GO: 0003841

References:
- Zhao Y et al. The microsomal cardiolipin remodeling enzyme acyl-CoA lysocardiolipin acyltransferase is an acyltransferase of multiple anionic lysophospholipids. J Lipid Res 50:945-56 (2009) doi:10.1194/jlr.M800567-JLR200
- Agarwal AK et al. Functional characterization of human 1-acylglycerol-3-phosphate acyltransferase isoform 8: cloning, tissue distribution, gene structure, and enzymatic activity. Arch Biochem Biophys 449:64-76 (2006) doi:10.1016/j.abb.2006.03.014
